Curated chemical-gene interactions, Comparative Toxicogenomics Database
Organism: Chilo suppressalis

The compound results in increased expression of mRNA:
- SOD2 (PMID 29939281)

Compound: Hydrogen Peroxide (MeSH D006861)
